SRSF5 (serine/arginine-rich splicing factor 5)
Signalling relations curated in SPIKE. Organism: Homo sapiens.

- Member of: Spliceosomal E Complex (complex); Ligated exon containing complex (complex); 3' end cleaved, ligated exon containing complex (complex); Spliceosomal active C complex with lariat containi (complex)
- Interacts with: TNK2 (IP) [PMID 16169070]; CD101 (IP) [PMID 16169070]; OLFM2 (IP) [PMID 16169070]; SF3A2 [PMID 17332742]